DAP12 signaling homodimer complex (TYRO protein tyrosine kinase-binding protein, TYROBP, UniProt O43914)

Organism: Homo sapiens

Function
Non-covalently associates with activating receptors of the CD300 family. Cross-linking of CD300-TYROBP complexes results in cellular activation. Involved for instance in neutrophil activation mediated by integrin.